Ortholog: EREBP-like factor
KEGG ortholog K09286
Symbol: EREBP

Functional classification
* KEGG Orthology (KO) > Brite Hierarchies > Protein families: genetic information processing > Transcription factors
* Transcription factors > Eukaryotic type > Other transcription factors > AP2/ERF

Genes in model organisms
* Arabidopsis thaliana (thale cress): AT1G01250, ERF10, AT1G22190, ERF11, RAP2.6, RAP2.1, ERF3, ERF8, RAP2.12, ERF73, RAP2.4, AT2G22200, DEAR3, ABI4, ERF13, DREB2B, RAP2.2, ERF4, EBP, ERF7, CEJ1, RAP2.9, ERF6, ERF-1, CBF2, DREB1A, CBF1, AT4G28140, AT4G32800, RAP2.10, AT4G39780, DREB2A, TINY2, LEP, RAP2.11, tny, ERF9, ERF5, ERF104, AT5G65130, DEAR2
* Oryza sativa japonica (Japanese rice): 107275458, 107276410, 107277023, 107277426, 107278321, 107280052, 4327064, 4327621, 4328564, 4330189, 4330191, 4330752, EREBP-1, 4331845, 4331848, 4331910, 4332792, 4335720, 4336571, 4336573, 4336947, 4337215, 4337341, 4338539, 4339209, 4340244, 4340383, 4340525, 4341905, 4343912, 4344266, 4345541, 4346884, 4347142, 4349395, 4352648, 9271873

References
* Sakuma Y et al. DNA-binding specificity of the ERF/AP2 domain of Arabidopsis DREBs, transcription factors involved in dehydration- and cold-inducible gene expression. Biochem Biophys Res Commun 290:998-1009 (2002) doi:10.1006/bbrc.2001.6299
* Gutterson N and Reuber TL. Regulation of disease resistance pathways by AP2/ERF transcription factors. Curr Opin Plant Biol 7:465-71 (2004) doi:10.1016/j.pbi.2004.04.007
* Ohta M et al. Repression domains of class II ERF transcriptional repressors share an essential motif for active repression. Plant Cell 13:1959-68 (2001) doi:10.1105/TPC.010127
